Lipid nanoparticle-based mRNA vaccines in cancers: Current advances and future prospects
Lipid nanoparticle-based mRNA vaccines in cancers: Current advances and future prospects. Tao Huang, et al. Front Immunol. 2022;13:922301. PMC9458914, F2

Synthesis and mechanisms of LNP-based mRNA vaccine in immunotherapy. (A) Synthetic raw materials of LNP -based mRNA vaccine. (B) Morphology of the assembled mRNA. The mRNA structure in the liposome is composed of a 5’cap structure, 5’- and 3’- UTR, a 3’ poly (A) tail and an open reading frame. (C) Immune responses of LNP-based mRNA vaccine in vivo. After entering the human body, the LNP-based mRNA vaccine enters antigen-presenting cells through endocytosis before releasing the mRNA in the cells. The released mRNA translates the target antigen in the ribosome. Subsequently, endogenous antigens are degraded into polypeptides and are presented by MHC I and activate CD8+ T cells (pathway I). In addition, secreted antigens can be taken up by cells, degraded inside endosomes, and presented on the cell surface to CD4+ T cells by MHC II. Finally, CD4+ T cells stimulate B cells to promote B cell maturation and then B cells produce specific antibodies to play an anti-tumor role (pathway II).
